Automatic matches of the figure's words to Homo sapiens gene names (unchecked): NLRP9, NLRP3, NLRP6, AIM2, NLRP1, GSDME, NLRC4, GSDMD, IL1B
Automatic matches of the figure's words to Mus musculus gene names (unchecked): Nlrp3, Nlrp6, Aim2, Gsdme, Nlrc4, Gsdmd

Caption: The basic molecular mechanism of pyroptosis. The canonical pathway of pyroptosis, Nod-like receptors protein-3 (NLRP3), NLRP1, NLRP6, NLRP9, absent in melanoma 2 (AIM2), and Pyrin binds to the N-terminal PYD region of the apoptosis-associated speck-like protein (ASC) to activate ASC proteins through protein-protein interactions. The C-terminal CARD domain of ASC and the N-terminal CARD domain of pro-Caspase-1 combine to recruit active-Caspase-1. The binding complex of PRRs, ASC, and pro-Caspase 1 is termed the inflammasome. On the one hand, Caspase-1 recognizes pro-IL-1β and pro-IL-18, converts them into IL-1β and IL-18, and releases them extracellular to expand the inflammatory response, on the other hand, Caspase-1 shear Gasdermin family protein GSDMD to separate its N- and C- domains, N-terminal fragments are released to the membrane, mediating the formation of cell membrane pores, releasing inflammatory factors and inducing pyroptosis. NLRC4 can directly interact with pro-Caspase-1 via CARD-CARD to form active-Caspase-1 and induce pyroptosis. The non-canonical pathway of pyroptosis, Caspase4/5/11 can directly bind to lipopolysaccharide (LPS) in the cytoplasm and initiate pyroptosis following cleavage of GSDMD-induced membrane pore formation and subsequent cell membrane rupture. The K+ efflux caused by cell membrane pore formation induces activation of the NLRP3/ASC/ Caspase-1 pathway. In addition, Caspase-3 cleaves the Gasdermin family protein GSDME, releasing the N-terminal active fragment to the cell membrane, leading to pyroptosis.
Paper: Cardiac Remodeling in Heart Failure: Role of Pyroptosis and Its Therapeutic Implications. Ruoning Chai, et al. Front Cardiovasc Med. 2022;9:870924. PMC9058112, F1
Pathway figure: Cardiac Remodeling in Heart Failure: Role of Pyroptosis and Its Therapeutic Implications
